# ZFP91
Type: protein
Organism: Homo sapiens
Identifier: Q96JP5
Protein name: E3 ubiquitin-protein ligase ZFP91

Targets:
ZFP91 up-regulates MAP3K14 by ubiquitination. PMID 20682767
ZFP91 down-regulates the quantity of HNRNPF by ubiquitination at Lys185. PMID 29706618